Enzyme: taurine dioxygenase
EC 1.14.11.17
Class: Oxidoreductases > Acting on paired donors, with incorporation or reduction of molecular oxygen > With 2-oxoglutarate as one donor, and incorporation of one atom of oxygen into each donor
Systematic name: taurine, 2-oxoglutarate:oxygen oxidoreductase (sulfite-forming)
Also called: 2-aminoethanesulfonate dioxygenase; alpha-ketoglutarate-dependent taurine dioxygenase

Reaction
- taurine + 2-oxoglutarate + O2 = sulfite + aminoacetaldehyde + succinate + CO2

Reactions in KEGG
- Taurine + 2-Oxoglutarate + Oxygen <=> Sulfite + Aminoacetaldehyde + Succinate + CO2 (R05320)

Substrates
- taurine; 2-oxoglutarate; O2

Products
- sulfite; aminoacetaldehyde; succinate; CO2

Pathways
- Taurine and hypotaurine metabolism (map00430)
- Sulfur metabolism (map00920)

Comment
- Requires FeII. The enzyme from Escherichia coli also acts on pentanesulfonate, 3-(N-morpholino)propanesulfonate and 2-(1,3-dioxoisoindolin-2-yl)ethanesulfonate, but at lower rates.

Orthologs
- taurine dioxygenase (tauD, K03119): E. coli tauD

History
- EC 1.14.11.17 created 2000

References
- Eichhorn E et al. Characterization of alpha-ketoglutarate-dependent taurine dioxygenase from Escherichia coli. J Biol Chem 272:23031-6 (1997) PMID:9287300
